isosorbide-5-mononitrate
organism not stated, Comparative Toxicogenomics Database, MeSH C030397

Effects on cell and tissue processes:
- isosorbide-5-mononitrate results in decreased regulation of blood pressure, in Cardiovascular System (PMID 16600161)
